Reaction: nitrite (MNXM107) + 3-oxopropanoate (MNXM1368841) + [unspecified degradation products] (MNXM9214) = 3-nitropropanoate (MNXM1364455) + O2 (MNXM735438)
Not balanced or not checked.
Compounds:
- nitrite (MNXM107; chebi:16301), NO2, charge -1, SMILES O=N[O-]
- 3-oxopropanoate (MNXM1368841; chebi:33190), C3H3O3, charge -1, SMILES O=CCC(=O)[O-]
- [unspecified degradation products] (MNXM9214; metacycM:Unspecified-Degradation-Products)
- 3-nitropropanoate (MNXM1364455; chebi:59899), C3H4NO4, charge -1, SMILES O=C([O-])CC[N+](=O)[O-]
- O2 (MNXM735438; chebi:15379), O2, charge 0, SMILES O=O

The same reaction in each source database:
- ModelSEED: O2 + 3-aci-Nitropropanoate = Nitrite + 3-Oxopropanoate + Unspecified-Degradation-Products

Names: nitronate monooxygenase
EC numbers: 1.13.12.16 (nitronate monooxygenase)
Source identifiers: ModelSEED rxn44386
MetaNetX MNXR191626
